mesoderm induction early response protein 2
KEGG ortholog K28170
Symbol: MIER2

Genes in model organisms
* Homo sapiens (human): MIER2
* Mus musculus (house mouse): Mier2
